A pathway in Homo sapiens.

Interactions (the order is not curated; it follows the arrows of the diagram):
1. SORBS1 -- VCL
2. ZYX -- VASP
3. TNS1 -- VCL
4. ITGB -- ACTN
5. ITGB -- TLN1
6. ITGB -- (CAV2, CAV3, CAV1)
7. ITGB -- SHC1
8. TLN1 -- PTK2
9. TLN1 -- CAPNS1
10. PTK2 leads to BCAR1
11. PTK2 leads to PIK3R2
12. BCAR1 leads to CRK
13. CRK leads to RAPGEF1
14. RAPGEF1 leads to MAPK10 (catalysed by (RAP1A, RAP1B))
15. MAPK10 leads to cell maintenance (dashed line)
16. CDC42 leads to PAK
17. PAK leads to MAPK10
18. PAK -- ARHGEF7
19. PXN leads to BCAR1
20. PXN leads to GIT2
21. PXN -- PTK2
22. GIT2 leads to ARHGEF7
23. RAC2 leads to PAK
24. RAC2 leads to cell motility (dashed line)
25. CAPN leads to SRC
26. SRC leads to PTK2
27. PTK2 leads to MEK
28. MEK leads to ERK
29. ERK leads to MYLK2
30. ERK leads to cell proliferation (dashed line)
31. MYLK2 leads to MYO
32. MYO -- F-actin
33. (PIK3R2, p110) leads to [Phosphatidylinositol signaling system]
34. (PIK3R2, p110) leads to (AKT3, AKT2, AKT1)
35. [Phosphatidylinositol signaling system] leads to (VAV3, VAV2)
36. [Phosphatidylinositol signaling system] leads to PDPK1
37. PDPK1 leads to (AKT3, AKT2, AKT1)
38. (AKT3, AKT2, AKT1) leads to cell maintenance (dashed line)
39. MIR34C leads to CAV1 (PMID 19461653)
40. RHO leads to PI5K
41. RHO leads to MYO-P (MYPN) (catalysed by (ROCK1, ROCK2))
42. PI5K leads to [Phosphatidylinositol signaling system]
43. MYO-P (MYPN) leads to MYO
44. GRB2 leads to SOS1
45. SOS1 leads to HRAS
46. HRAS leads to RAF
47. RAF leads to MEK

Also drawn, without a connecting line: DOCK1; SRC; CSK; RAC1; ILK; RAC3; SHC3; FYN; RAF1; MAP2K1; MAPK1; BRAF; MAP2K2; MAPK4; ARAF; MAP2K3; MAPK6; MAP2K5; MAPK7; MAP2K6; MAPK12; ITGA1; ITGA7; ITGAE; ITGB1; ITGB7; SEPP1 (SELENOP); PAK1; CAPN1; CAPN7; ITGA2; ITGA8; ITGAD; ITGB2; ITGB8; PAK2; CAPN2; CAPN9; ITGA3; ITGA9; ITGAL; ITGB3; PAK3; CAPN3; CAPN10; ITGA4; ITGA10; ITGAM; ITGB4; PAK4; CAPN5; CAPN11; ITGA5; ITGA11; ITGAV; ITGB5; PAK6; CAPN6; ITGA6; ITGA2B; ITGAX; ITGB6

Genes and proteins (101): ITGA4, CAPN9, ILK, PTK2, ITGB3, ITGAE, SOS1, ZYX, RAP1A, ITGAM, CRK, ITGA7, MIR34C, ITGB7, MYPN, CAPN5, ITGAD, SELENOP, ROCK1, ITGAV, ITGA3, VCL, RAPGEF1, ITGA2B, CAPN6, RAC2, PXN, PAK6, MAP2K1, BCAR1, ITGB4, ITGB8, PDPK1, CAPN3, SRC, DOCK1, VAV3, BRAF, CAV2, ITGAL, ARAF, CAPN11, CAPN10, ITGAX, ITGA1, FYN, MAPK10, CSK, CAV3, RHO, HRAS, MAPK7, CAV1, ITGB6, MAPK6, SHC1, ITGB1, CAPN2, AKT3, MAP2K2, PIK3R2, ITGA9, TNS1, CAPN7, ITGA5, ITGA10, RAF1, VAV2, CDC42, MAP2K5, CAPNS1, ITGB2, PAK2, MAP2K3, MAPK1, SORBS1, RAP1B, MAP2K6, PAK3, ITGA2, AKT2, CAPN1, RAC1, ROCK2, GIT2, VASP, ITGA6, PAK1, AKT1, GRB2, ITGB5, ITGA8, ITGA11, ARHGEF7, MYLK2, PAK4, MAPK4, MAPK12, RAC3, TLN1, SHC3

This is the pathway: Integrin-mediated cell adhesion
Organism: Homo sapiens. WikiPathways WP185.
Classified as: integrin mediated signaling pathway

Integrins are receptors that mediate attachment between a cell and the tissues surrounding it, which may be other cells or the extracellular matrix (ECM). They also play a role in cell signaling and thereby define cellular shape, mobility, and regulate the cell cycle.

Description reference: Wikipedia

Proteins on this pathway have targeted assays available via the CPTAC Assay Portal

Linked pathways: Phosphatidylinositol signaling system
Diagram labels: C3G; p130 Cas; ITGA; ECM; F-actin; PI3K; Integrin alpha; Integrin beta; CAPN; PAK
Notes on components:
- CAPN9: CAPN9; calpain 9 (nCL-4) [EC:3.4.22.17
- ILK: ILK; integrin-linked kinase [EC:2.7.1.-]
- PTK2: PTK2; PTK2 protein tyrosine kinase 2 [EC:2.7.1.112
- SOS1: SOS1; son of sevenless homolog 1 (Drosophila)
- RAP1A: RAP1A; RAP1A member of RAS oncogene family
- CRK: CRK; v-crk sarcoma virus CT10 oncogene homolog (avian
- CAPN5: CAPN5; calpain
- SEPP1 (SELENOP): SEPP1; selenoprotein P plasma
- ROCK1: ROCK1; Rho-associated coiled-coil containing protein kinase
- VCL: VCL; vinculin
- RAPGEF1: GRF2; guanine nucleotide-releasing factor 2 (specific for crk proto-oncogene
- CAPN6: CAPN6; calpain 6 [EC:3.4.22.17]
- RAC2: RAC2; ras-related C3 botulinum toxin substrate 2 (rho family small GTP binding protein Rac2)
- PXN: PXN; paxillin
- PAK6: PAK6; p21(CDKN1A)-activated kinase
- MAP2K1: MAP2K1; mitogen-activated protein kinase kinase 1 [EC:2.7.1.-]
- BCAR1: BCAR1; breast cancer anti-estrogen resistance 1
- PDPK1: PDPK1; 3-phosphoinositide dependent protein kinase-1 [EC:2.7.1.37]
- CAPN3: CAPN3; calpain 3 (p94) [EC:3.4.22.17]
- SRC: SRC; v-src sarcoma (Schmidt-Ruppin A-2) viral oncogene homolog (avian) [EC:2.7.1.112]
- DOCK1: DOCK1; dedicator of cyto-kinesis
- VAV3: VAV3; vav 3 oncogene
- BRAF: BRAF; v-raf murine sarcoma viral oncogene homolog B1 [EC:2.7.1.-]
- CAV2: CAV2; caveolin 2
- ARAF: ARAF1; v-raf murine sarcoma 3611 viral oncogene homolog 1 [EC:2.7.1.-]
- CAPN11: CAPN11; calpain 11 [EC:3.4.22.17]
- CAPN10: CAPN10; calpain 10 [EC:3.4.22.17
- FYN: FYN; FYN oncogene related to SRC FGR YES [EC:2.7.1.112]
- CSK: CSK; c-src tyrosine kinase [EC:2.7.1.112]
- CAV3: CAV3; caveolin 3
- RHO: RHO; rhodopsin (opsin 2 rod pigment) (retinitis pigmentosa 4 autosomal dominant)
- MAPK7: MAPK7; mitogen-activated protein kinase 7 [EC:2.7.1.-
- CAV1: CAV1; caveolin 1 caveolae protein 22kD
- MAPK6: MAPK6; mitogen-activated protein kinase 6 [EC:2.7.1.-]
- SHC1: SHC1; SHC (Src homology 2 domain containing) transforming protein 1
- CAPN2: CAPN2; calpain 2 (m/II) large subunit [EC:3.4.22.17]
- AKT3: AKT3; v-akt murine thymoma viral oncogene homolog 3 (protein kinase B gamma) [EC:2.7.1.-]
- MAP2K2: MAP2K2; mitogen-activated protein kinase kinase 2 [EC:2.7.1.-]
- PIK3R2: PIK3R2; phosphoinositide-3-kinase regulatory subunit polypeptide 2 (p85 beta)
- CAPN7: CAPN7; calpain 7 [EC:3.4.22.17
- RAF1: RAF1; v-raf-1 murine leukemia viral oncogene homolog 1 [EC:2.7.1.-]
- VAV2: VAV2; vav 2 oncogene
- CDC42: CDC42; cell division cycle 42 (GTP binding protein 25kD)
- MAP2K5: MAP2K5; mitogen-activated protein kinase kinase 5 [EC:2.7.1.-]
- CAPNS1: CAPNS1; calpain small subunit 1 [EC:3.4.22.17]
- PAK2: PAK2; p21 (CDKN1A)-activated kinase 2 [EC:2.7.1.-]
- MAP2K3: MAP2K3; mitogen-activated protein kinase kinase 3 [EC:2.7.1.-]
- MAPK1: MAPK1; mitogen-activated protein kinase 1 [EC:2.7.1.-]
- SORBS1: SH3D5; SH3-domain protein 5 (ponsin
- RAP1B: RAP1B; RAP1B member of RAS oncogene family
- MAP2K6: MAP2K6; mitogen-activated protein kinase kinase 6 [EC:2.7.1.-
- PAK3: PAK3; p21 (CDKN1A)-activated kinase 3 [EC:2.7.1.-]
- AKT2: AKT2; v-akt murine thymoma viral oncogene homolog 2 [EC:2.7.1.-]
- CAPN1: CAPN1; calpain 1 (mu/I) large subunit [EC:3.4.22.17]
- RAC1: RAC1; ras-related C3 botulinum toxin substrate 1 (rho family small GTP binding protein Rac1)
- ROCK2: ROCK2; Rho-associated coiled-coil containing protein kinase
- GIT2: GIT2; G protein-coupled receptor kinase-interactor 2
- VASP: VASP; vasodilator-stimulated phosphoprotein
- PAK1: PAK1; p21/Cdc42/Rac1-activated kinase 1 (STE20 homolog yeast) [EC:2.7.1.-]
- AKT1: AKT1; v-akt murine thymoma viral oncogene homolog 1 [EC:2.7.1.-]
- GRB2: GRB2; growth factor receptor-bound protein 2
- ARHGEF7: ARHGEF7; Rho guanine nucleotide exchange factor (GEF) 7
- MYLK2: MYLK2; myosin light chain kinase 2 skeletal muscle [EC:2.7.1.117
- PAK4: PAK4; p21(CDKN1A)-activated kinase 4 [EC:2.7.1.-]
- MAPK4: MAPK4; mitogen-activated protein kinase 4 [EC:2.7.1.-]
- MAPK12: MAPK12; mitogen-activated protein kinase 12 [EC:2.7.1.-]
- RAC3: RAC3; ras-related C3 botulinum toxin substrate 3 (rho family small GTP binding protein Rac3)
- TLN1: TLN1; talin 1
- SHC3: SHC3; neuronal Sh
References:
- Sepulveda JL et al. (2005) Assembly and signaling of adhesion complexes. Curr Top Dev Biol. PMID 16125000
- Hermeking H (2010) The miR-34 family in cancer and apoptosis. Cell Death Differ. PMID 19461653